Organism: Mus musculus

Receptors in cell-cell communication lists:
- Cx3cr1 (CX3C chemokine receptor 1): listed by Baccin 2020, Cain 2020, CellChatDB v2, CellTalkDB, ConnectomeDB2025, LIANA mouse consensus, NicheNet v1, OmniPath ligrecextra, Skelly 2018, Yuzwa 2016; CX3C signalling; secreted signaling; KEGG: mmu04060; inferred from the human pair; Chemokine; both ligand; curators' verdict: correct; PMID 9931005, 10805752, 10699158, 11432858, 14607932, 23125415, 9390561
- Itgb3 (Integrin beta-3): listed by CellTalkDB, ConnectomeDB2025, LIANA mouse consensus, NicheNet v1; inferred from the human pair; predicted; PMID 24789099, 23125415
- Itgav (Integrin alpha-V): listed by CellTalkDB, ConnectomeDB2025, LIANA mouse consensus; inferred from the human pair; PMID 24789099, 23125415
- Itgb1 (Integrin beta-1): listed by CellTalkDB, ConnectomeDB2025, NicheNet v1; inferred from the human pair; predicted; PMID 23125415
- Itga4 (Integrin alpha-4): listed by CellTalkDB, ConnectomeDB2025; inferred from the human pair; PMID 23125415
- Itga4+Itgb1: listed by Baccin 2020; Chemokine; membrane ligand; curators' verdict: correct; PMID 23125415
- Itgav+Itgb3: listed by Baccin 2020; Chemokine; membrane ligand; curators' verdict: correct; PMID 23125415
- Itgb2 (Integrin beta-2): listed by NicheNet v1; predicted
- Itgb4 (Integrin beta-4): listed by NicheNet v1; predicted

Ligand: Cx3cl1
Protein name: Fractalkine